JAK1 (Janus kinase 1)
Homo sapiens, PhosphoSitePlus regulatory sites

Protein type: EC 2.7.10.2; KINASE; Kinase, protein; Protein kinase, TK; Protein kinase, tyrosine (non-receptor)
UniProt: P23458

Modified sites with a known effect (6):
- K245 ubiquitylation: MRINNVFkDFLKEFN | domain FERM_F2 | function: protein degradation; ubiquitination | PMID 37417777
- K269 ubiquitylation: STHDLKVkYLATLET | domain FERM_F2 | function: protein degradation; ubiquitination | PMID 37417777
- S515 phosphorylation: SLHGSDRsFPSLGDL | function: molecular association, regulation | PMID 27919027
- S518 phosphorylation: GSDRSFPsLGDLMSH | function: molecular association, regulation | PMID 27919027
- Y1034 phosphorylation: AIETDKEyYTVKDDR | domain PK_Tyr_Ser-Thr | function: enzymatic activity, induced | process: carcinogenesis, induced; cell motility, induced; transcription, induced; signaling pathway regulation | PMID 32029900; 32724162; 34380633; 36166512
- Y1035 phosphorylation: IETDKEYyTVKDDRD | domain PK_Tyr_Ser-Thr | function: enzymatic activity, induced | process: carcinogenesis, induced; cell motility, induced; transcription, induced; signaling pathway regulation | PMID 32029900; 32724162; 34380633; 36166512
